SEC14-like protein 4 (gene SEC14L4, UniProt Q9UDX3, HMDBP10800, locus 22q12.2); also called Tocopherol-associated protein 3

Organism: Homo sapiens
General function: Involved in transporter activity
Specific function: Probable hydrophobic ligand-binding protein; may play a role in the transport of hydrophobic ligands like tocopherol, squalene and phospholipids
Domains: CRAL_TRIO (PF00650), CRAL_TRIO_N (PF03765)

Associated metabolites
Squalene; alpha-Tocopherol (PMID 17139284, 17016423)

Gene Ontology
Component: cell part; intracellular
Function: transporter activity
Process: establishment of localization; transport

References
PMID 10591208, PMID 12757856